Hippo pathway including targets and drugs that could be employed to inhibit it
Therapeutic Targeting of Signaling Pathways Related to Cancer Stemness. Asunción Espinosa-Sánchez, et al. Front Oncol. 2020;10:1533. PMC7479251, F6

Hippo pathway including targets and drugs that could be employed to inhibit it. (Left) active signaling pathway. (Right) inactive signaling pathway.

Automatic matches of the figure's words to Homo sapiens gene names (unchecked): NF2, MST1, SAV1, LATS1, LATS2
